RHEA:87391: hydroquinone + NADPH + O2 + H(+) = benzene-1,2,4-triol + NADP(+) + H2O

Left side:
- hydroquinone: CHEBI:17594; formula C6H6O2, charge 0; SMILES Oc1ccc(O)cc1
- NADPH [NADPH(4−)]: CHEBI:57783; formula C21H26N7O17P3, charge -4; SMILES NC(=O)C1=CN([C@@H]2O[C@H](COP(=O)([O-])OP(=O)([O-])OC[C@H]3O[C@@H](n4cnc5c(N)ncnc54)[C@H](OP(=O)([O-])[O-])[C@@H]3O)[C@@H](O)[C@H]2O)C=CC1
- O2 [dioxygen]: CHEBI:15379; formula O2, charge 0; SMILES O=O
- H(+) [hydron]: CHEBI:15378; formula H, charge 1; SMILES [H+]
Right side:
- benzene-1,2,4-triol: CHEBI:16971; formula C6H6O3, charge 0; SMILES Oc1ccc(O)c(O)c1
- NADP(+) [NADP(3−)]: CHEBI:58349; formula C21H25N7O17P3, charge -3; SMILES NC(=O)c1ccc[n+]([C@@H]2O[C@H](COP(=O)([O-])OP(=O)([O-])OC[C@H]3O[C@@H](n4cnc5c(N)ncnc54)[C@H](OP(=O)([O-])[O-])[C@@H]3O)[C@@H](O)[C@H]2O)c1
- H2O [water]: CHEBI:15377; formula H2O, charge 0; SMILES O
Status: approved, chemically balanced.
Cross-references: KEGG R06851

Literature: PMID:11082194, PMID:4146224, PMID:7926672
